Organism: Bos taurus
Source: CORUM 5.0

Subunits:
GNPTAB
GNPTG

Complex: N-acetylglucosamine-1-phosphotransferase